MNXR153997: Pyrroloquinolone quinone biosynthesis 3pqq

Reaction: 2 amino 4 3 2 amino 2 carboxylatoethyl 6 oxocyclohexa 1 4 dien 1 ylpentanedioate = 2 amino 4 5 2 amino 2 carboxylatoethyl 2 hydroxyphenylpentanedioate
Not balanced or not checked.

The same reaction in each source database:
- BiGG 3PQQS (Pyrroloquinolone quinone biosynthesis 3pqq): 2 amino 4 3  2 amino 2 carboxylatoethyl  6 oxocyclohexa 1 4 dien 1 ylpentanedioate = 2 amino 4 5  2 amino 2 carboxylatoethyl  2 hydroxyphenylpentanedioate
